S-adenosyl-L-methionine biosynthesis in Escherichia coli O7:K1 (strain IAI39 / ExPEC)

Class: Amino-acid biosynthesis

Sub-pathway: S-adenosyl-L-methionine from L-methionine
Step 1 of 1: S-adenosylmethionine synthase, gene metK (ECIAI39_3360), UniProt B7NI05, EC 2.5.1.6
  L-methionine + ATP + H2O = S-adenosyl-L-methionine + phosphate + diphosphate [RHEA:21080]
  Cofactors: Mg(2+), K(+)
  Location: Cytoplasm
  Evidence for the pathway: by sequence model
